guanine + NAD(+) = N(2)-(ADP-D-ribosyl)-guanine + nicotinamide + H(+)
Rhea reaction RHEA:71903

Participants:
- guanine: CHEBI:16235; formula C5H5N5O, charge 0; SMILES Nc1nc2[nH]cnc2c(=O)[nH]1
- NAD(+) [NAD(1−)]: CHEBI:57540; formula C21H26N7O14P2, charge -1; SMILES NC(=O)c1ccc[n+]([C@@H]2O[C@H](COP(=O)([O-])OP(=O)([O-])OC[C@H]3O[C@@H](n4cnc5c(N)ncnc54)[C@H](O)[C@@H]3O)[C@@H](O)[C@H]2O)c1
- N(2)-(ADP-D-ribosyl)-guanine [N2-(ADP-D-ribosyl)-guanine(2−)]: CHEBI:142716; formula C20H24N10O14P2, charge -2; SMILES Nc1ncnc2c1ncn2[C@@H]1O[C@H](COP(=O)([O-])OP(=O)([O-])OC[C@H]2OC(Nc3nc4[nH]cnc4c(=O)[nH]3)[C@H](O)[C@@H]2O)[C@@H](O)[C@H]1O
- nicotinamide: CHEBI:17154; formula C6H6N2O, charge 0; SMILES NC(=O)c1cccnc1
- H(+) [hydron]: CHEBI:15378; formula H, charge 1; SMILES [H+]
Reaction SMILES (left to right): NC1=NC2=C(N=CN2)C(=O)N1.NC(=O)C1=CC=C[N+]([C@@H]2O[C@H](COP(=O)([O-])OP(=O)([O-])OC[C@H]3O[C@@H](N4C=NC5=C4N=CN=C5N)[C@H](O)[C@@H]3O)[C@@H](O)[C@H]2O)=C1>>NC1=NC=NC2=C1N=CN2[C@@H]1O[C@H](COP(=O)([O-])OP(=O)([O-])OC[C@H]2OC(NC3=NC4=C(N=CN4)C(=O)N3)[C@H](O)[C@@H]2O)[C@@H](O)[C@H]1O.NC(=O)C1=CC=CN=C1.[H+]
Status: approved, chemically balanced.

Enzymes curated in Swiss-Prot (1 proteins, 1 organisms):
- Streptomyces coelicolor (strain ATCC BAA-471 / A3(2) / M145): SCO5461, Guanine-specific ADP-ribosyl transferase (Q9L1E4; experimental; PMID:23212047)

Literature: PMID:23212047
